AminoDHQ (cpd08891) in ModelSEED biochemistry

formula C7H11NO5, charge 0, mass 189.0; SMILES [NH3+][C@@H]1C[C@](O)(C(=O)[O-])CC(=O)[C@H]1O; InChIKey WEKGHNWYEFXAQP-SYTVJDICSA-N

Synonyms: 5-Deoxy-5-amino-3-dehydroquinic acid; 5-deoxy-5-amino-3-dehydroquinate; 5-deoxy-5-amino-3-dehydroquinic acid

KEGG C12109; MetaCyc CPD-10229

Formed in:
- AminoDAHP => Phosphate + AminoDHQ (rxn04445)
Consumed in:
- AminoDHQ => H2O + AminoDHS (rxn04446)